ZDB-PUB-190919-2 trpv6 Drer
GO-CAM causal activity model. Organism: Danio rerio.
Gene products: trpv6

Activities:
1. calcium channel activity, enabled by trpv6 [PMID 31526479]
   occurs in: cellular_component [PMID 31526479]; NaK ionocyte [PMID 31526479]
   part of: negative regulation of G0 to G1 transition [PMID 31526479]